MNXR201054: reaction in the MetaNetX namespace

Reaction: (2R,5R)-hexanediol + 2 NADP(+) = 2 H(+) + 2 NADPH + 2,5-hexanedione
Mass and charge balanced.
Compounds:
- (2R,5R)-hexanediol (MNXM1370113; chebi:177024), C6H14O2, charge 0, SMILES C[C@@H](O)CC[C@@H](C)O
- NADP(+) (MNXM5; chebi:58349), C21H25N7O17P3, charge -3, SMILES NC(=O)C1=CC=C[N+]([C@@H]2O[C@H](COP(=O)([O-])OP(=O)([O-])OC[C@H]3O[C@@H](N4C=NC5=C4N=CN=C5N)[C@H](OP(=O)([O-])[O-])[C@@H]3O)[C@@H](O)[C@H]2O)=C1
- H(+) (MNXM1; mnx:PROTON), H, charge 1, SMILES [H+]
- NADPH (MNXM738702; chebi:57783), C21H26N7O17P3, charge -4, SMILES NC(=O)C1=CN([C@@H]2O[C@H](COP(=O)([O-])OP(=O)([O-])OC[C@H]3O[C@@H](N4C=NC5=C4N=CN=C5N)[C@H](OP(=O)([O-])[O-])[C@@H]3O)[C@@H](O)[C@H]2O)C=CC1
- 2,5-hexanedione (MNXM99445; chebi:85014), C6H10O2, charge 0, SMILES CC(=O)CCC(C)=O

The same reaction in each source database:
- Rhea 68140: 2,5-hexanedione + 2 NADPH + 2 H(+) = (2R,5R)-hexanediol + 2 NADP(+)
